Scheme of the phenylpropanoid pathway
Deciphering common and specific transcriptional immune responses in pea towards the oomycete pathogens Aphanomyces euteiches and Phytophthora pisi. Sara Hosseini, et al. BMC Genomics. 2015;16(1):627. PMC4546216, F5

Scheme of the phenylpropanoid pathway. The expression profiles of all pea genes, which are responsive to at least one treatment (P ≤ 0.05), involved in the phenylpropanoid pathway during early interaction with A. euteiches and P. pisi are shown in the tables in the figure. Numbers in the coloured boxes represent the fold change (FC) in expression. P6 and A6 correspond to FC at 6 hpi while P20 and A20 correspond to FC at 20 hpi in response to P. pisi and A. euteiches, respectively, compared to mock-inoculated control samples. Asterisks indicate FC values that are differentially expressed (0.67 > FC > 1.5). The heat map goes from blue to red with increasing expression values. Arrows represent enzymatic reactions. The abbreviations marked in red indicate that at least one gene member of the family is differentially regulated at least in one treatment. Abbreviations: phenylalanine ammonia-lyase (PAL), cinnamic acid 4-hydroxylase (C4H), 4-coumarate-CoA ligase (4CL), cinnamoyl-CoA reductase (CCR), shikimate O-hydroxycinnamoyltransferase (HCT), caffeoyl-CoA O-methyltransferase (COMT), cinnamyl-alcohol dehydrogenase (CAD), chalcone synthase (CHS), naringin 3-dioxygenase (F3H), 2-hydroxyisoflavanone synthase (IFS), 2-hydroxyisoflavanone dehydratase (HID) and isoflavone O-methyltransferase (I7OMT)

Text mining of the figure suggests these Homo sapiens genes: CAD, COMT, CCR1, FH
